Reactions and enzymes of one metabolic pathway
- UDP-N-acetylmuramoyl-tripeptide-D-alanyl-D-alanine ligase (EC 6.3.2.10) [Escherichia coli K-12 murF; Bacillus subtilis subsp. subtilis str. 168 murF]; D-Alanine-D-alanine ligase (EC 6.3.2.4) [Escherichia coli K-12 ddlA, ddlB; Bacillus subtilis subsp. subtilis str. 168 ddl]: ATP + UDP-N-acetylmuramoyl-L-alanyl-gamma-D-glutamyl-L-lysine + D-alanyl-D-alanine = ADP + phosphate + UDP-N-acetylmuramoyl-L-alanyl-gamma-D-glutamyl-L-lysyl-D-alanyl-D-alanine
   note: natural substrates
   ids: KEGG R04573; MetaCyc 6.3.2.10-RXN; SABIO-RK 4244; BRENDA BR102
- UDP-N-acetylmuramoyl-L-alanyl-D-glutamate-2,6-diaminopimelate ligase (EC 6.3.2.13) [Escherichia coli K-12 murE; Bacillus subtilis subsp. subtilis str. 168 murE]: ATP + UDP-N-acetyl-alpha-D-muramoyl-L-alanyl-D-glutamate + meso-2,6-diaminoheptanedioate = ADP + phosphate + UDP-N-acetyl-alpha-D-muramoyl-L-alanyl-gamma-D-glutamyl-meso-2,6-diaminoheptanedioate
   note: natural substrates
   ids: KEGG R02788; MetaCyc UDP-NACMURALGLDAPLIG-RXN; SABIO-RK 2662; BRENDA BR105,BS369028
- D-alanine-(R)-lactate ligase (EC 6.1.2.1); D-alanine-D-serine ligase (EC 6.3.2.35); D-Alanine-D-alanine ligase (EC 6.3.2.4) [Escherichia coli K-12 ddlA, ddlB; Bacillus subtilis subsp. subtilis str. 168 ddl]: ATP + 2 D-alanine = ADP + phosphate + D-alanyl-D-alanine
   note: natural substrates
   ids: KEGG R01150; MetaCyc DALADALALIG-RXN; SABIO-RK 1391; BRENDA BR120
- UDP-N-acetylmuramoyl-L-alanyl-D-glutamate-L-lysine ligase (EC 6.3.2.7): ATP + UDP-N-acetyl-alpha-D-muramoyl-L-alanyl-D-glutamate + L-lysine = ADP + phosphate + UDP-N-acetyl-alpha-D-muramoyl-L-alanyl-gamma-D-glutamyl-L-lysine
   note: natural substrates
   ids: KEGG R02786; MetaCyc 6.3.2.7-RXN; SABIO-RK 2661; BRENDA BR123,BS427396
- UDP-N-acetylmuramate-L-alanine ligase (EC 6.3.2.8) [Escherichia coli K-12 murC; Bacillus subtilis subsp. subtilis str. 168 murC]; murein peptide ligase (EC 6.3.2.B2): ATP + UDP-N-acetyl-alpha-D-muramate + L-alanine = ADP + phosphate + UDP-N-acetyl-alpha-D-muramoyl-L-alanine
   note: natural substrates
   ids: KEGG R03193; MetaCyc UDP-NACMUR-ALA-LIG-RXN; SABIO-RK 3022; BRENDA BR124
- UDP-N-acetylmuramate dehydrogenase (EC 1.3.1.98) [Escherichia coli K-12 murB; Bacillus subtilis subsp. subtilis str. 168 murB]: UDP-N-acetyl-alpha-D-muramate + NADP+ = UDP-N-acetyl-3-O-(1-carboxyvinyl)-alpha-D-glucosamine + NADPH + H+
   note: NAD+ (see R03191); natural substrates
   ids: KEGG R03192; MetaCyc UDPNACETYLMURAMATEDEHYDROG-RXN; SABIO-RK 3021; BRENDA BR29223
- UDP-N-acetylmuramoyl-L-alanine-D-glutamate ligase (EC 6.3.2.9) [Escherichia coli K-12 murD; Bacillus subtilis subsp. subtilis str. 168 murD]: ATP + UDP-N-acetyl-alpha-D-muramoyl-L-alanine + D-glutamate = ADP + phosphate + UDP-N-acetyl-alpha-D-muramoyl-L-alanyl-D-glutamate
   note: natural substrates
   ids: KEGG R02783; MetaCyc UDP-NACMURALA-GLU-LIG-RXN; SABIO-RK 2659; BRENDA BR125,BS416658
- undecaprenyldiphospho-muramoylpentapeptide beta-N-acetylglucosaminyltransferase (EC 2.4.1.227) [Escherichia coli K-12 murG; Bacillus subtilis subsp. subtilis str. 168 murG]: UDP-N-acetyl-alpha-D-glucosamine + Mur2Ac(oyl-L-Ala-gamma-D-Glu-L-Lys-D-Ala-D-Ala)-diphosphoundecaprenol = UDP + beta-D-GlcNAc-(1->4)-Mur2Ac(oyl-L-Ala-gamma-D-Glu-L-Lys-D-Ala-D-Ala)-diphosphoundecaprenol
   note: natural substrates
   ids: KEGG R05662,R06173; MetaCyc RXN-22615,RXN-8976; BRENDA BR44201,BS378301
- UDP-N-acetylglucosamine 1-carboxyvinyltransferase (EC 2.5.1.7) [Escherichia coli K-12 murA; Bacillus subtilis subsp. subtilis str. 168 murAA, murAB]: phosphoenolpyruvate + UDP-N-acetyl-alpha-D-glucosamine = phosphate + UDP-N-acetyl-3-O-(1-carboxyvinyl)-alpha-D-glucosamine
   note: natural substrates
   ids: KEGG R00660; MetaCyc UDPNACETYLGLUCOSAMENOLPYRTRANS-RXN; SABIO-RK 1042; BRENDA BR47474
- undecaprenyldiphospho-muramoylpentapeptide beta-N-acetylglucosaminyltransferase (EC 2.4.1.227) [Escherichia coli K-12 murG; Bacillus subtilis subsp. subtilis str. 168 murG]: Undecaprenyl-diphospho-N-acetylmuramoyl-L-alanyl-D-glutamyl-meso-2,6-diaminopimeloyl-D-alanyl-D-alanine + UDP-N-acetyl-alpha-D-glucosamine <=> Undecaprenyl-diphospho-N-acetylmuramoyl-(N-acetylglucosamine)-L-alanyl-D-glutamyl-meso-2,6-diaminopimeloyl-D-alanyl-D-alanine + UDP
   note: The enzyme also works when the lysine residue is replaced by meso- 2,6-diaminoheptanedioate (meso-2,6-diaminopimelate, A2pm) combined with adjacent residues through its L-centre, as it is in Gram- negative and some Gram-positive organisms.; natural substrates
   ids: KEGG R05032,R06174; MetaCyc NACGLCTRANS-RXN
- ditrans,polycis-undecaprenyl-diphosphate synthase [(2E,6E)-farnesyl-diphosphate specific] (EC 2.5.1.31) [Escherichia coli K-12 ispU];  (EC 2.5.1.M1): (2E,6E)-farnesyl diphosphate + 8 isopentenyl diphosphate = 8 diphosphate + ditrans,octacis-undecaprenyl diphosphate
   note: 8-step reaction   see R05555+R08748+R08749+R08750+R08751+R08752+R08753+R07269; natural substrates
   ids: KEGG R06447; MetaCyc RXN-8999,RXN-9138; SABIO-RK 12133; BRENDA BR47468
- undecaprenol kinase (EC 2.7.1.66) [Bacillus subtilis subsp. subtilis str. 168 dgkA]: ATP + undecaprenol = ADP + undecaprenyl phosphate
   note: natural substrates
   ids: KEGG R05626; MetaCyc UNDECAPRENOL-KINASE-RXN; SABIO-RK 5224; BRENDA BR47793
- phospho-N-acetylmuramoyl-pentapeptide-transferase (EC 2.7.8.13) [Escherichia coli K-12 mraY; Bacillus subtilis subsp. subtilis str. 168 mraY]: UDP-Mur2Ac(oyl-L-Ala-gamma-D-Glu-L-Lys-D-Ala-D-Ala) + undecaprenyl phosphate = UMP + Mur2Ac(oyl-L-Ala-gamma-D-Glu-L-Lys-D-Ala-D-Ala)-diphosphoundecaprenol
   note: natural substrates
   ids: KEGG R05629; MetaCyc RXN-8975; SABIO-RK 5227; BRENDA BR48088,BS402198
- phospho-N-acetylmuramoyl-pentapeptide-transferase (EC 2.7.8.13) [Escherichia coli K-12 mraY; Bacillus subtilis subsp. subtilis str. 168 mraY]: UDP-N-acetylmuramoyl-pentapeptide + undecaprenyl phosphate = UMP + N-acetylmuramoyl-pentapeptide-diphosphoundecaprenol
   note: natural substrates
   ids: KEGG R05630; MetaCyc PHOSNACMURPENTATRANS-RXN; BRENDA BS402203
- UDP-N-acetylmuramoyl-tripeptide-D-alanyl-D-alanine ligase (EC 6.3.2.10) [Escherichia coli K-12 murF; Bacillus subtilis subsp. subtilis str. 168 murF]: ATP + UDP-N-acetylmuramoyl-L-alanyl-gamma-D-glutamyl-meso-2,6-diaminopimelate + D-Alanyl-D-alanine <=> ADP + Orthophosphate + UDP-N-acetylmuramoyl-L-alanyl-D-glutamyl-6-carboxy-L-lysyl-D-alanyl-D-alanine
   note: natural substrates
   ids: KEGG R04617; MetaCyc UDP-NACMURALGLDAPAALIG-RXN; SABIO-RK 4284
- UDP-N-acetylmuramate dehydrogenase (EC 1.3.1.98) [Escherichia coli K-12 murB; Bacillus subtilis subsp. subtilis str. 168 murB]: UDP-N-acetylmuramate + NAD+ <=> UDP-N-acetyl-3-(1-carboxyvinyl)-D-glucosamine + NADH + H+
   note: NADP+ (see R03192); natural substrates
   ids: KEGG R03191
- lipid II isoglutaminyl synthase (glutamine-hydrolysing) (EC 6.3.5.13): ATP + Undecaprenyl-diphospho-N-acetylmuramoyl-(N-acetylglucosamine)-L-alanyl-gamma-D-glutamyl-L-lysyl-D-alanyl-D-alanine + Ammonia <=> ADP + Orthophosphate + Undecaprenyl-diphospho-N-acetylmuramoyl-(N-acetylglucosamine)-L-alanyl-D-isoglutaminyl-L-lysyl-D-alanyl-D-alanine
   note: multi-step reaction (see R00256+R12330+R12331); natural substrates, multi-step reaction
   ids: KEGG R05030
- UDP-N-acetylmuramoylpentapeptide-lysine N6-alanyltransferase (EC 2.3.2.10): L-Alanyl-tRNA + Undecaprenyl-diphospho-N-acetylmuramoyl-(N-acetylglucosamine)-L-alanyl-gamma-D-glutamyl-L-lysyl-D-alanyl-D-alanine <=> tRNA(Ala) + Undecaprenyl-diphospho-N-acetylmuramoyl-(N-acetylglucosamine)-L-alanyl-gamma-D-glutamyl-L-lysyl-(L-alanyl)-D-alanyl-D-alanine
   note: natural substrates, nucleotide
   ids: KEGG R08779
- lipid II:glycine glycyltransferase (EC 2.3.2.16): Glycyl-tRNA(Gly) + Undecaprenyl-diphospho-N-acetylmuramoyl-(N-acetylglucosamine)-L-alanyl-D-isoglutaminyl-L-lysyl-D-alanyl-D-alanine <=> tRNA(Gly) + Undecaprenyl-diphospho-N-acetylmuramoyl-(N-acetylglucosamine)-L-alanyl-D-isoglutaminyl-L-lysyl-(glycyl)-D-alanyl-D-alanine
   note: natural substrates, nucleotide
   ids: KEGG R08776
- N-acetylmuramoyl-L-alanyl-D-glutamyl-L-lysyl-(N6-glycyl)-D-alanyl-D-alanine-diphosphoundecaprenyl-N-acetylglucosamine:glycine glycyltransferase (EC 2.3.2.17): 2 Glycyl-tRNA(Gly) + Undecaprenyl-diphospho-N-acetylmuramoyl-(N-acetylglucosamine)-L-alanyl-D-isoglutaminyl-L-lysyl-(glycyl)-D-alanyl-D-alanine <=> 2 tRNA(Gly) + Undecaprenyl-diphospho-N-acetylmuramoyl-(N-acetylglucosamine)-L-alanyl-D-isoglutaminyl-L-lysyl-(glycyl)3-D-alanyl-D-alanine
   note: two-step reaction; natural substrates, nucleotide
   ids: KEGG R08777
- N-acetylmuramoyl-L-alanyl-D-glutamyl-L-lysyl-(N6-triglycine)-D-alanyl-D-alanine-diphosphoundecaprenyl-N-acetylglucosamine:glycine glycyltransferase (EC 2.3.2.18): 2 Glycyl-tRNA(Gly) + Undecaprenyl-diphospho-N-acetylmuramoyl-(N-acetylglucosamine)-L-alanyl-D-isoglutaminyl-L-lysyl-(glycyl)3-D-alanyl-D-alanine <=> 2 tRNA(Gly) + Undecaprenyl-diphospho-N-acetylmuramoyl-(N-acetylglucosamine)-L-alanyl-D-isoglutaminyl-L-lysyl-(glycyl)5-D-alanyl-D-alanine
   note: two-step reaction; natural substrates, nucleotide
   ids: KEGG R08778
-  (EC 2.3.2): L-Alanyl-tRNA + Undecaprenyl-diphospho-N-acetylmuramoyl-(N-acetylglucosamine)-L-alanyl-gamma-D-glutamyl-L-lysyl-(L-alanyl)-D-alanyl-D-alanine <=> tRNA(Ala) + Undecaprenyl-diphospho-N-acetylmuramoyl-(N-acetylglucosamine)-L-alanyl-gamma-D-glutamyl-L-lysyl-(L-alanyl-L-alanyl)-D-alanyl-D-alanine
   note: natural substrates, nucleotide
   ids: KEGG R08780
- undecaprenyl-diphosphate phosphatase (EC 3.6.1.27) [Escherichia coli K-12 pgpB, uppP, ybjG; Bacillus subtilis subsp. subtilis str. 168 bcrC, uppP]; phosphatidylglycerophosphatase (EC 3.1.3.27) [Homo sapiens PTPMT1; Mus musculus Ptpmt1; Saccharomyces cerevisiae S288C GEP4; Escherichia coli K-12 pgpA, pgpB, pgpC; Arabidopsis thaliana PGPP1, PTPMT1, PTPMT2; Bacillus subtilis subsp. subtilis str. 168 pgpB, pgpP]: ditrans,octacis-undecaprenyl diphosphate + H2O = ditrans,octacis-undecaprenyl phosphate + phosphate
   note: natural substrates
   ids: KEGG R05627; MetaCyc UNDECAPRENYL-DIPHOSPHATASE-RXN; SABIO-RK 5225; BRENDA BR22817
Gene names in square brackets are Swiss-Prot proteins with that EC number.

Pathway: Peptidoglycan biosynthesis (KEGG pathway; reactions matched in BKMS-react)